# pravastatin
Type: chemical
Organism: Homo sapiens
Identifier: CHEBI:63618

Targets:
- pravastatin (chemical) down-regulates the activity of HMGCR by chemical inhibition. PMID 1597859